EC 1.3.1.97: botryococcene synthase (BRENDA)
Synonyms: botryococcene synthase, BSS, squalene synthase-like 3, SSL-3
BRENDA pathways: cholesterol biosynthesis
KEGG pathways: Biosynthesis of secondary metabolites; Sesquiterpenoid and triterpenoid biosynthesis; Steroid biosynthesis
MetaCyc pathways: botryococcenes and methylated squalene biosynthesis; epoxysqualene biosynthesis

Protein in Botryococcus braunii: studied in [Okada 2000, Hsu 2019, Hirano 2019]; race B [Okada 2004, Niehaus 2012]; SSL-3 (G0Y288) (race B) [Niehaus 2011, Bell 2014]; SSL-3 (G0Y288) [Jiang 2016]
Natural substrates and products in Botryococcus braunii: presqualene diphosphate + NADPH + H+ -> squalene + diphosphate + NADP+ (mutant SSL-3) [Bell 2014]; presqualene diphosphate + NADPH + H+ -> C30 botryococcene + diphosphate + NADP+ [Bell 2014]; presqualene diphosphate + NADPH + H+ -> C30 botryococcene + NADP+ + diphosphate [Jiang 2016, Hsu 2019, Hirano 2019]
Substrates and products in Botryococcus braunii: presqualene diphosphate + NADPH + H+ -> C30 botryococcene + NADP+ + diphosphate [Okada 2000, Okada 2004, Niehaus 2012, Niehaus 2011]; SSL-3 does not appear able to directly utilize farnesyl diphosphate as a substrate [Niehaus 2011]; no activity with farnesyl diphosphate. Analysis of substrate specificity, overview [Bell 2014]
Cofactors in Botryococcus braunii: NADPH [Okada 2004, Bell 2014, Jiang 2016]
Metals and ions in Botryococcus braunii: Mg2+ (required for activity) [Okada 2004]; no enzyme activity is evident with Co2+ or Mn2+ as a cofactor [Okada 2004]
Inhibitors (-) in Botryococcus braunii: squalestatin [Okada 2004]; Triton X-100 [Okada 2004]; Tween 80 (enzyme activity is completely abolished by 0.5% (v/v) Tween 80) [Okada 2004]
Ki in Botryococcus braunii: 0.000001 mM for squalestatin (at pH 7.3 and 37°C) [Okada 2004]
Function in Botryococcus braunii: proposed catalytic cascades for the enzyme-mediated biosynthesis of squalene and botryococcene, and molecular modeling of Botryococcus braunii botryococcene and squalene synthase enzymes, overview. Substrate docking and molecular modeling [Bell 2014]; metabolism (the enzyme catalyses the final step of B-race hydrocarbon biosynthesis) [Hirano 2019]
Expression in Botryococcus braunii: up-regulated (gene expression is preferential during rapid growth) [Okada 2000]; up-regulated (gene expression is preferential during rapid growth. Enzyme activity is initially low in the cells, but rises greater than 10fold to a maximum by day 3, and then decreases gradually to almost undetectable levels by the end of the culture period) [Okada 2004]
Localisation in Botryococcus braunii: membrane [Okada 2004]
Variants in Botryococcus braunii: N171A/G207Q (site-directed mutagenesis, combined N171A and G207Q mutations in the SSL-3 backbone result in complete conversion of SSL-3 from an enzyme that used presqualene diphosphate for botryococcene biosynthesis to one that used presqualene diphosphate for squalene biosynthesis) [Bell 2014]; Y166A (site-directed mutagenesis, mutant substrate specificity and activity compared to the wild-type) [Bell 2014]; Y166F (site-directed mutagenesis, mutant substrate specificity and activity compared to the wild-type) [Bell 2014]; generation of an expression system for production of high levels of botryococcene in Nicotiana tabacum strain KY 1068 plants by diverting carbon flux from the cytosolic mevalonate pathway or the plastidic methylerythritol phosphate pathway by the targeted overexpression of an avian farnesyl diphosphate synthase along with botryococcene synthase SSL-3 and presqualene diphosphate synthase SSL-1, overview. The structure of purified botryococcene from tobacco is determined by 1H-NMR and 13C-NMR spectral analyses. Modifications of botryococcene in tobacco by coexpressed triterpene methyltransferases (TMTs) from Botryococcus braunii [Jiang 2016]
Subunits in Botryococcus braunii: x * 52500, estimated from amino acid sequence and SDS-PAGE [Okada 2000, Okada 2004]; x * 45000, FLAG-tagged enzyme, SDS-PAGE [Hsu 2019]
Molecular weight in Botryococcus braunii: 52500 Da (x * 52500, estimated from amino acid sequence and SDS-PAGE) [Okada 2000, Okada 2004]
pH optimum in Botryococcus braunii: 7.3 (in MOPS buffer) [Okada 2004]; 7.3 (assay at) [Bell 2014]
Temperature optimum in Botryococcus braunii: 37 °C [Okada 2004]; 37 °C (assay at) [Bell 2014]
Cloning in Botryococcus braunii: expressed in Escherichia coli BL21(DE3) cells [Okada 2000, Okada 2004]; expressed in Saccharomyces cerevisiae strain TN7 [Niehaus 2011]; gene SSL-3, sequence comparisons, recombinant expression of wild-type and mutant enzymes in Escherichia coli strain BL21(DE3) [Bell 2014]; gene SSL-3, recombinant expression of the enzyme in Nicotiana tabacum, ene constructs consisted of a peptide fusion of SSL-1 and SSL-3 connected by a triplet repeat peptide linker of Gly-Gly-Ser-Gly, with or without appending the C-terminal end (71 amino acids) of the Botryococcus braunii squalene synthase onto the C-terminus of SSL-3 and the FPS gene. The chimeric SSL1-3 genes and FPS gene are inserted downstream of the strong constitutive promoters Pcv and Pca, respectively. For trichome-specific expression of triterpene biosynthesis, the trichome-specific promoters Pcbt and Pcyp16 are fused to 5' end of botryococcene synthase gene, presqualene diphosphate synthase gene, and the FPS gene, respectively [Jiang 2016]; expressed in Chlamydomonas reinhardtii chloroplasts [Hsu 2019]
Application in Botryococcus braunii: synthesis (an expression system for production of high levels of botryococcene in Nicotiana tabacum plants can be used involving the recombinant chimeric enzyme, trichome-specific expression of botryococcene metabolism, overview) [Jiang 2016]
Names used in Botryococcus braunii: BSS [Okada 2000]; botryococcene synthase [Okada 2004]; SSL-3 [Niehaus 2012, Niehaus 2011, Bell 2014, Jiang 2016, Hsu 2019, Hirano 2019]; squalene synthase-like 3 [Niehaus 2011, Hsu 2019]; squalene synthase-like protein 3 [Hirano 2019]

Protein in Brachypodium distachyon: studied in [Kempinski 2019]
Natural substrates and products in Brachypodium distachyon: 2 farnesyl diphosphate + NADPH + H+ -> C30 botryococcene + NADP+ + 2 diphosphate [Kempinski 2019]
Cofactors in Brachypodium distachyon: NADPH [Kempinski 2019]
Localisation in Brachypodium distachyon: cytosol [Kempinski 2019]
Source tissue in Brachypodium distachyon: leaf [Kempinski 2019]
Names used in Brachypodium distachyon: SSL-3 [Kempinski 2019]

Protein in Botryococcus braunii Berkeley (Showa): race B [Okada 2004]
Substrates and products in Botryococcus braunii Berkeley (Showa): presqualene diphosphate + NADPH + H+ -> C30 botryococcene + NADP+ + diphosphate [Okada 2004]

Protein in Botryococcus braunii Showa: studied in [Hirano 2019]
Natural substrates and products in Botryococcus braunii Showa: presqualene diphosphate + NADPH + H+ -> C30 botryococcene + NADP+ + diphosphate [Hirano 2019]

Substrates and products in Botryococcus braunii Berkeley: presqualene diphosphate + NADPH + H+ -> C30 botryococcene + NADP+ + diphosphate [Okada 2000]

Substrates and products in Botryococcus braunii race B: presqualene diphosphate + NADPH + H+ -> C30 botryococcene + NADP+ + diphosphate [Niehaus 2012]

References:
[Okada 2000] Okada, S.; Devarenne, T.P.; Chappell, J. Molecular characterization of squalene synthase from the green microalga Botryococcus braunii, race B (2000), Arch. Biochem. Biophys., 373, 307-317.
[Okada 2004] Okada, S.; Devarenne, T.P.; Murakami, M.; Abe, H.; Chappell, J. Characterization of botryococcene synthase enzyme activity, a squalene synthase-like activity from the green microalga Botryococcus braunii, Race B (2004), Arch. Biochem. Biophys., 422, 110-118.
[Niehaus 2012] Niehaus, T.D.; Kinison, S.; Okada, S.; Yeo, Y.S.; Bell, S.A.; Cui, P.; Devarenne, T.P.; Chappell, J. Functional identification of triterpene methyltransferases from Botryococcus braunii race B (2012), J. Biol. Chem., 287, 8163-8173.
[Niehaus 2011] Niehaus, T.D.; Okada, S.; Devarenne, T.P.; Watt, D.S.; Sviripa, V.; Chappell, J. Identification of unique mechanisms for triterpene biosynthesis in Botryococcus braunii (2011), Proc. Natl. Acad. Sci. USA, 108, 12260-12265.
[Bell 2014] Bell, S.A.; Niehaus, T.D.; Nybo, S.E.; Chappell, J. Structure-function mapping of key determinants for hydrocarbon biosynthesis by squalene and squalene synthase-like enzymes from the green alga Botryococcus braunii race B (2014), Biochemistry, 53, 7570-7581 .
[Jiang 2016] Jiang, Z.; Kempinski, C.; Bush, C.J.; Nybo, S.E.; Chappell, J. Engineering triterpene and methylated triterpene production in plants provides biochemical and physiological insights into terpene metabolism (2016), Plant Physiol., 170, 702-716 .
[Hsu 2019] Hsu, S.; Browne, D.; Tatli, M.; Devarenne, T.; Stern, D. N-terminal sequences affect expression of triterpene biosynthesis enzymes in Chlamydomonas chloroplasts (2019), Algal Res., 44, 101662 .
[Kempinski 2019] Kempinski, C.; Jiang, Z.; Zinck, G.; Sato, S.J.; Ge, Z.; Clemente, T.E.; Chappell, J. Engineering linear, branched-chain triterpene metabolism in monocots (2019), Plant Biotechnol. J., 17, 373-385 .
[Hirano 2019] Hirano, K.; Hara, T.; Ardianor, T.; Nugroho, R.A.; Segah, H.; Takayama, N.; Sulmin, G.; Komai, Y.; Okada, S.; Kawamura, K. Detection of the oil-producing microalga Botryococcus braunii in natural freshwater environments by targeting the hydrocarbon biosynthesis gene SSL-3 (2019), Sci. Rep., 9, 16974 .